MNXR144437: UDP-N-acetylmuramate dehydrogenase

Reaction: UDP-N-acetyl-alpha-D-muramate (MNXM1107410) + 3'-NADP (MNXM163171) = 3'-NADPH (MNXM164186) + UDP-N-acetyl-3-O-(1-carboxyvinyl)-alpha-D-glucosamine (MNXM731472)
Not balanced or not checked.
EC numbers: 1.3.1.98 (UDP-N-acetylmuramate dehydrogenase)

The same reaction in each source database:
- SABIO-RK 6771: H+ + UDP-N-acetyl-3-(1-carboxyvinyl)-D-glucosamine + 3'-NADPH = UDP-N-acetylmuramate + 3'-NADP+
